Equation: pyridoxine + UDP-alpha-D-glucose = 5'-O-beta-D-glucosylpyridoxine + UDP + H(+)
Left side:
- pyridoxine: CHEBI:16709; formula C8H11NO3, charge 0; SMILES Cc1ncc(CO)c(CO)c1O
- UDP-alpha-D-glucose [UDP-α-D-glucose(2−)]: CHEBI:58885; formula C15H22N2O17P2, charge -2; SMILES O=c1ccn([C@@H]2O[C@H](COP(=O)([O-])OP(=O)([O-])O[C@H]3O[C@H](CO)[C@@H](O)[C@H](O)[C@H]3O)[C@@H](O)[C@H]2O)c(=O)[nH]1
Right side:
- 5'-O-beta-D-glucosylpyridoxine [5'-O-β-D-glucosylpyridoxine]: CHEBI:17382; formula C14H21NO8, charge 0; SMILES Cc1ncc(CO[C@@H]2O[C@H](CO)[C@@H](O)[C@H](O)[C@H]2O)c(CO)c1O
- UDP [UDP(3−)]: CHEBI:58223; formula C9H11N2O12P2, charge -3; SMILES O=c1ccn([C@@H]2O[C@H](COP(=O)([O-])OP(=O)([O-])[O-])[C@@H](O)[C@H]2O)c(=O)[nH]1
- H(+) [hydron]: CHEBI:15378; formula H, charge 1; SMILES [H+]
Reaction SMILES (left to right): CC1=C(O)C(CO)=C(CO)C=N1.O=C1C=CN([C@@H]2O[C@H](COP(=O)([O-])OP(=O)([O-])O[C@H]3O[C@H](CO)[C@@H](O)[C@H](O)[C@H]3O)[C@@H](O)[C@H]2O)C(=O)N1>>CC1=NC=C(CO[C@@H]2O[C@H](CO)[C@@H](O)[C@H](O)[C@H]2O)C(CO)=C1O.O=C1C=CN([C@@H]2O[C@H](COP(=O)([O-])OP(=O)([O-])[O-])[C@@H](O)[C@H]2O)C(=O)N1.[H+]
Status: approved, chemically balanced.

Literature: PMID:6217302

Enzyme classification: EC 2.4.1.160, pyridoxine 5'-O-beta-D-glucosyltransferase
Gene Ontology function: GO:0047231 pyridoxine 5'-O-beta-D-glucosyltransferase activity
Cross-references: MetaCyc 2.4.1.160-RXN; KEGG R01912
Rhea entry RHEA:20177.
